Enalapril
Rattus norvegicus, Comparative Toxicogenomics Database, MeSH D004656

Enalapril results in decreased expression of mRNA:
- Col3a1, Tgfb1, Tgfb2 (PMID 17164399)
- Agtr1a, Agtr2 (PMID 18403896)
- Ccl2, Faslg (PMID 10925121)
- Col4a1, Serpine1 (PMID 18682491)
- Nfe2l2, Tomm20 (PMID 18765277)
- Agt (PMID 1330361)
- Atp1a3 (PMID 18418421)
- Ccn2 (PMID 19349682)
- Cela2a (PMID 21602471)
- Cltrn (PMID 12887829)
- Cma1 (PMID 18796534)
- Hyal1 (PMID 20933085)
- Igf1 (PMID 12883983)
- Myh7 (PMID 21423293)
- Nppa (PMID 2136812)
- Tgfbr1 (PMID 12883979)

Enalapril results in increased expression of mRNA:
- Agt, Agtr1a, Bdkrb1, Nr3c2 (PMID 18796534)
- Agtr2, Nrf1, Ppargc1a, Ssbp1 (PMID 18765277)
- Ace (PMID 15728788)
- Atp1a2 (PMID 18418421)
- Bdkrb2 (PMID 18190998)
- Has2 (PMID 20933085)
- Igfbp1 (PMID 12883983)
- Mapk9 (PMID 15531746)
- Noa1 (PMID 14588141)
- Ren (PMID 12434137)
- Smad7 (PMID 19197123)

Enalapril results in decreased expression of protein:
- Acvrl1, Tgfb1, Tgfbr1 (PMID 12883979)
- Col4a1, Serpine1 (PMID 18682491)
- Nos2, Ptgs2 (PMID 21377515)
- Pparg, Tnf (PMID 19225048)
- Acta2 (PMID 19349682)
- Atp1a3 (PMID 18418421)
- Bax (PMID 21153712)
- Ccn2 (PMID 18812665)
- Cltrn (PMID 12887829)
- Clu (PMID 12193663)
- Hyal1 (PMID 20933085)
- Icam1 (PMID 14716214)

Enalapril results in increased expression of protein:
- Becn1, Mfn2, Prdx3, Sod2, Sqstm1, Tfam (PMID 30563025)
- Atf2, Mapk9 (PMID 15531746)
- Hmox1, Vegfa (PMID 21263376)
- Adrb1 (PMID 7586371)
- Atp1a2 (PMID 18418421)
- Bcl2 (PMID 21153712)
- Bdkrb2 (PMID 18190998)
- Pdpn (PMID 20933085)
- Ren (PMID 12434137)
- Smad7 (PMID 19197123)

Enalapril results in decreased activity of protein:
- Casp3, Casp9 (PMID 21153712)
- Ace (PMID 15728788)
- Nfkb1 (PMID 19225048)
- Sod2 (PMID 18765277)

Enalapril results in increased activity of protein:
- Cat (PMID 12124199)
- Cs (PMID 30563025)
- Noa1 (PMID 14588141)
- Ren (PMID 6094050)

Enalapril affects the expression of mRNA:
- Agtr1a (PMID 18796534)
- Nos3 (PMID 12176110)

Enalapril results in decreased activity of protein modified form:
- Agt (PMID 6319675)

Enalapril affects the localization of protein:
- Cycs (PMID 21153712)

Enalapril affects the expression of protein:
- Igf1 (PMID 12883983)

Enalapril results in increased susceptibility to protein modified form:
- Kng1 (PMID 18190998)

Enalapril results in increased phosphorylation of protein:
- Mapk9 (PMID 15531746)

Enalapril results in decreased expression of protein modified form:
- Prkca (PMID 21565836)

Enalapril results in decreased secretion of protein:
- Tgfbi (PMID 18682491)

Interactions in context:
- Enalapril inhibits the reaction [Streptozocin results in increased expression of ACE mRNA] (PMID 23733546)
- Enalapril inhibits the reaction [Streptozocin results in increased expression of ACE protein] (PMID 23733546)
- Enalapril promotes the reaction [Folic Acid results in increased expression of ACE mRNA] (PMID 15728788)
- Enalapril affects the reaction [chymostatin results in decreased susceptibility to AGT protein modified form] (PMID 21602471)
- Enalapril inhibits the reaction [Cyclosporine results in increased expression of AGT protein] (PMID 14659064)
- Enalapril inhibits the reaction [endotoxin, Escherichia coli results in increased expression of AGT protein] (PMID 19114890)
- Enalapril inhibits the reaction [Cyclosporine results in decreased expression of AGTR1A mRNA] (PMID 14659064)
- Enalapril promotes the reaction [Isoproterenol results in increased phosphorylation of AKT1 protein] (PMID 18806606)
- Enalapril inhibits the reaction [Corticosterone results in decreased expression of ALPL mRNA] (PMID 30423288)
- Enalapril inhibits the reaction [Ethanol results in decreased expression of ALPL mRNA] (PMID 31887396)
- Enalapril inhibits the reaction [Streptozocin results in increased expression of ANGPT2 mRNA] (PMID 19958114)
- Enalapril promotes the reaction [Dexamethasone results in increased activity of AVP protein] (PMID 3346065)
- Enalapril inhibits the reaction [Isoproterenol results in decreased expression of BCL2 protein] (PMID 30623541)
- [kallidin, des-Arg(10)- results in decreased activity of BDKRB1 protein] which results in decreased susceptibility to Enalapril (PMID 21430409)
- Enalapril inhibits the reaction [Corticosterone results in decreased expression of BGLAP mRNA] (PMID 30423288)
- Enalapril inhibits the reaction [Ethanol results in decreased expression of BGLAP mRNA] (PMID 31887396)
- Enalapril inhibits the reaction [Isoproterenol results in increased expression of CASP3 protein] (PMID 30623541)
- Enalapril inhibits the reaction [Isoproterenol results in decreased expression of CAT protein] (PMID 30623541)
- [paricalcitol co-treated with Enalapril] results in decreased expression of CCL2 protein (PMID 17513326)
- Enalapril inhibits the reaction [Streptozocin results in increased expression of CCN2 protein] (PMID 21416479)
- Enalapril inhibits the reaction [Aldosterone promotes the reaction [Glucose results in increased expression of COL4A1 mRNA]] (PMID 18682491)
- Enalapril inhibits the reaction [Puromycin Aminonucleoside results in increased expression of COL4A1 mRNA] (PMID 9175058)
- [Eplerenone co-treated with Enalapril] inhibits the reaction [Aldosterone promotes the reaction [Glucose results in increased expression of COL4A1 mRNA]] (PMID 18682491)
- [Eplerenone co-treated with Enalapril] results in decreased expression of COL4A1 mRNA (PMID 18682491)
- [Eplerenone co-treated with Enalapril] results in decreased expression of COL4A1 protein (PMID 18682491)
- Enalapril inhibits the reaction [Puromycin Aminonucleoside results in increased expression of EDN1 mRNA] (PMID 9175058)
- Enalapril inhibits the reaction [Streptozocin results in increased expression of EPO mRNA] (PMID 19958114)
- Enalapril inhibits the reaction [Streptozocin results in increased expression of EPOR mRNA] (PMID 19958114)
- Enalapril inhibits the reaction [Streptozocin results in increased expression of EPOR protein] (PMID 19958114)
- Enalapril inhibits the reaction [Isoproterenol results in decreased phosphorylation of GSK3B protein] (PMID 18806606)
- Enalapril inhibits the reaction [endotoxin, Escherichia coli results in increased expression of HMGB1 protein] (PMID 19114890)
- Enalapril inhibits the reaction [Acrolein results in increased expression of IL1B mRNA] (PMID 21265103)
- Enalapril inhibits the reaction [Acrolein results in increased expression of IL1B protein] (PMID 21265103)
- Enalapril inhibits the reaction [Streptozocin results in increased expression of IL1B mRNA] (PMID 17167242)
- Enalapril inhibits the reaction [Acrolein results in increased expression of IL6 mRNA] (PMID 21265103)
- Enalapril inhibits the reaction [Acrolein results in increased expression of IL6 protein] (PMID 21265103)
- Enalapril inhibits the reaction [endotoxin, Escherichia coli results in increased expression of IL6 protein] (PMID 19114890)
- Enalapril inhibits the reaction [Isoproterenol results in increased expression of IL6 protein] (PMID 30623541)
- Enalapril inhibits the reaction [Streptozocin results in increased expression of IL6 mRNA] (PMID 17167242)
- Enalapril inhibits the reaction [Cyclosporine results in increased expression of KDR mRNA] (PMID 12110003)
- Enalapril inhibits the reaction [Puromycin Aminonucleoside results in increased expression of LAMB1 mRNA] (PMID 9175058)
- Enalapril inhibits the reaction [Puromycin Aminonucleoside results in increased expression of LAMB2 mRNA] (PMID 9175058)
- Enalapril inhibits the reaction [endotoxin, Escherichia coli results in increased activity of MPO protein] (PMID 19114890)
- Enalapril inhibits the reaction [Streptozocin results in decreased expression of MYH6 mRNA] (PMID 15362513)
- Enalapril inhibits the reaction [Streptozocin results in decreased expression of MYH6 protein] (PMID 15362513)
- Enalapril inhibits the reaction [Streptozocin results in increased expression of MYH7 mRNA] (PMID 15362513)
- Enalapril inhibits the reaction [Streptozocin results in increased expression of MYH7 protein] (PMID 15362513)
- Enalapril inhibits the reaction [Streptozocin results in decreased expression of NDST1 protein] (PMID 15793251)
- Enalapril inhibits the reaction [Acrolein results in increased expression of NFKB1 mRNA] (PMID 21265102)
- Enalapril inhibits the reaction [Acrolein results in increased expression of NFKB1 protein] (PMID 21265102)
- [Enalapril co-treated with Eplerenone] results in decreased expression of NOS3 mRNA (PMID 20571278)
- Enalapril inhibits the reaction [Nitric Oxide deficiency results in decreased expression of NOS3 protein] (PMID 16197366)
- Enalapril inhibits the reaction [Isoproterenol results in increased expression of NPPB protein] (PMID 18806606)
- Enalapril inhibits the reaction [Isoproterenol results in decreased expression of PPARG protein] (PMID 30623541)
- Enalapril inhibits the reaction [Folic Acid results in decreased expression of PTH1R protein] (PMID 15728788)
- Enalapril inhibits the reaction [Folic Acid results in increased expression of PTHLH mRNA] (PMID 15728788)
- Enalapril inhibits the reaction [Folic Acid results in increased expression of PTHLH protein] (PMID 15728788)
- Enalapril inhibits the reaction [Isoproterenol results in increased expression of RELA protein] (PMID 30623541)
- Enalapril inhibits the reaction [Corticosterone results in decreased expression of RUNX2 mRNA] (PMID 30423288)
- Enalapril inhibits the reaction [Ethanol results in decreased expression of RUNX2 mRNA] (PMID 31887396)
- Enalapril inhibits the reaction [Diclofenac results in decreased expression of SELP protein] (PMID 14716214)
- Enalapril inhibits the reaction [[Aldosterone co-treated with Glucose] results in increased expression of SERPINE1 mRNA] (PMID 18682491)
- Enalapril inhibits the reaction [[Aldosterone co-treated with Glucose] results in increased expression of SERPINE1 protein] (PMID 18682491)
- [Eplerenone co-treated with Enalapril] inhibits the reaction [[Aldosterone co-treated with Glucose] results in increased expression of SERPINE1 mRNA] (PMID 18682491)
- [Eplerenone co-treated with Enalapril] inhibits the reaction [[Aldosterone co-treated with Glucose] results in increased expression of SERPINE1 protein] (PMID 18682491)
- [Eplerenone co-treated with Enalapril] results in decreased expression of SERPINE1 mRNA (PMID 18682491)
- [Eplerenone co-treated with Enalapril] results in decreased expression of SERPINE1 protein (PMID 18682491)
- Enalapril promotes the reaction [paricalcitol results in decreased phosphorylation of SMAD2 protein] (PMID 17513326)
- Enalapril inhibits the reaction [Corticosterone results in decreased expression of SPP1 mRNA] (PMID 30423288)
- Enalapril inhibits the reaction [Ethanol results in decreased expression of SPP1 mRNA] (PMID 31887396)
- Enalapril inhibits the reaction [Streptozocin results in increased expression of STAT3 mRNA] (PMID 19958114)
- Enalapril inhibits the reaction [Streptozocin results in increased expression of STAT3 protein] (PMID 19958114)
- Enalapril inhibits the reaction [Streptozocin results in increased expression of TEK mRNA] (PMID 19958114)
- Enalapril inhibits the reaction [[Aldosterone co-treated with Glucose] results in increased secretion of TGFB1 protein] (PMID 18682491)
- Enalapril inhibits the reaction [Aldosterone promotes the reaction [Glucose results in increased expression of TGFB1 mRNA]] (PMID 18682491)
- Enalapril inhibits the reaction [Streptozocin results in increased expression of TGFB1 mRNA] (PMID 15309289)
- Enalapril inhibits the reaction [Streptozocin results in increased expression of TGFB1 protein] (PMID 23733546)
- Enalapril promotes the reaction [paricalcitol results in decreased expression of TGFB1 mRNA] (PMID 17513326)
- Enalapril promotes the reaction [paricalcitol results in decreased expression of TGFB1 protein] (PMID 17513326)
- [Eplerenone co-treated with Enalapril] inhibits the reaction [[Aldosterone co-treated with Glucose] results in increased secretion of TGFB1 protein] (PMID 18682491)
- [Eplerenone co-treated with Enalapril] inhibits the reaction [Aldosterone promotes the reaction [Glucose results in increased expression of TGFB1 mRNA]] (PMID 18682491)
- [Eplerenone co-treated with Enalapril] results in decreased expression of TGFB1 mRNA (PMID 18682491)
- [Eplerenone co-treated with Enalapril] results in decreased expression of TGFB1 protein (PMID 18682491)
- [Eplerenone co-treated with Enalapril] results in decreased secretion of TGFBI protein (PMID 18682491)
- Enalapril inhibits the reaction [endotoxin, Escherichia coli results in increased expression of TNF protein] (PMID 19114890)
- Enalapril inhibits the reaction [Isoproterenol results in increased expression of TNF protein] (PMID 30623541)
- Enalapril inhibits the reaction [Streptozocin results in increased expression of TNF mRNA] (PMID 16336586, 17167242)
- Enalapril inhibits the reaction [Cyclosporine results in increased expression of VEGFA protein] (PMID 12110003)

Effects on cell and tissue processes:
- Enalapril results in increased apoptotic DNA fragmentation, in Aorta (PMID 14744816)
- Enalapril results in decreased apoptotic process, in Heart, Muscle Cells (PMID 12193663)
- Enalapril results in increased apoptotic process, in Blood Vessels, Myocytes, Smooth Muscle (PMID 9039125)
- Enalapril results in increased apoptotic process, in Aorta, Myocytes, Smooth Muscle (PMID 14744816)
- Enalapril inhibits the reaction [[Ethanol results in decreased ossification] which results in increased bone mineralization], in Bone Marrow, Stem Cells (PMID 31887396)
- Enalapril inhibits the reaction [Ethanol results in increased bone mineralization], in Bone Marrow, Stem Cells (PMID 31887396)
- Enalapril results in decreased cell population proliferation, in Heart, Muscle Cells (PMID 12193663)
- Enalapril results in increased detection of oxidative stress, in Liver (PMID 24486436)
- Enalapril affects glomerular filtration, in Kidney (PMID 2993362)
- Enalapril inhibits the reaction [Nitrendipine results in increased glomerular filtration], in Kidney Glomerulus (PMID 8282322)
- Enalapril results in decreased glomerular filtration, in Cardiovascular System (PMID 2996345)
- Enalapril promotes the reaction [Streptozocin results in decreased glucose homeostasis], in Blood (PMID 21416479)
- Enalapril promotes the reaction [[Streptozocin results in decreased glucose homeostasis] which results in increased abundance of Blood Glucose], in Blood (PMID 21416479)
- Enalapril inhibits the reaction [Isoproterenol results in increased glutathione metabolic process], in Heart (PMID 30623541)
- Enalapril inhibits the reaction [[Isoproterenol results in increased glutathione metabolic process] which results in decreased abundance of Glutathione], in Heart (PMID 30623541)
- Enalapril inhibits the reaction [Streptozocin affects glutathione metabolic process], in Heart (PMID 21416479)
- Enalapril inhibits the reaction [Streptozocin affects glutathione metabolic process], in Liver (PMID 21416479)
- Enalapril inhibits the reaction [Streptozocin affects glutathione metabolic process], in Kidney (PMID 21416479)
- Enalapril inhibits the reaction [[Streptozocin affects glutathione metabolic process] which results in decreased abundance of Glutathione], in Heart (PMID 21416479)
- Enalapril inhibits the reaction [[Streptozocin affects glutathione metabolic process] which results in decreased abundance of Glutathione], in Liver (PMID 21416479)
- Enalapril inhibits the reaction [[Streptozocin affects glutathione metabolic process] which results in decreased abundance of Glutathione], in Kidney (PMID 21416479)
- Enalapril inhibits the reaction [Diclofenac results in decreased leukocyte tethering or rolling], in Leukocytes (PMID 14716214)
- Enalapril inhibits the reaction [Isoproterenol results in increased lipid oxidation], in Heart (PMID 30623541)
- Enalapril inhibits the reaction [[Isoproterenol results in increased lipid oxidation] which results in increased abundance of Malondialdehyde], in Heart (PMID 30623541)
- Enalapril inhibits the reaction [Streptozocin results in increased lipid oxidation], in Heart (PMID 21416479)
- Enalapril inhibits the reaction [Streptozocin results in increased lipid oxidation], in Liver (PMID 21416479)
- Enalapril inhibits the reaction [Streptozocin results in increased lipid oxidation], in Kidney (PMID 21416479)
- Enalapril inhibits the reaction [[Streptozocin results in increased lipid oxidation] which results in increased abundance of Malondialdehyde], in Heart (PMID 21416479)
- Enalapril inhibits the reaction [[Streptozocin results in increased lipid oxidation] which results in increased abundance of Malondialdehyde], in Liver (PMID 21416479)
- Enalapril inhibits the reaction [[Streptozocin results in increased lipid oxidation] which results in increased abundance of Malondialdehyde], in Kidney (PMID 21416479)
- Enalapril inhibits the reaction [Isoproterenol results in increased negative regulation of superoxide dismutase activity], in Heart (PMID 30623541)
- Enalapril inhibits the reaction [Isoproterenol results in increased negative regulation of systemic arterial blood pressure], in Cardiovascular System (PMID 30623541)
- Enalapril inhibits the reaction [Streptozocin results in increased positive regulation of apoptotic DNA fragmentation], in Heart (PMID 21416479)
- Enalapril inhibits the reaction [Streptozocin results in increased positive regulation of apoptotic DNA fragmentation], in Liver (PMID 21416479)
- Enalapril inhibits the reaction [Streptozocin results in increased positive regulation of apoptotic DNA fragmentation], in Kidney (PMID 21416479)
- Enalapril inhibits the reaction [Isoproterenol results in increased positive regulation of apoptotic process], in Heart (PMID 30623541)
- Enalapril inhibits the reaction [Isoproterenol results in increased positive regulation of cellular extravasation], in Heart, Leukocytes (PMID 30623541)
- Enalapril inhibits the reaction [Streptozocin results in increased positive regulation of collagen biosynthetic process], in Heart (PMID 21416479)
- Enalapril inhibits the reaction [Streptozocin results in increased positive regulation of collagen biosynthetic process], in Liver (PMID 21416479)
- Enalapril inhibits the reaction [Streptozocin results in increased positive regulation of collagen biosynthetic process], in Kidney (PMID 21416479)
- Enalapril inhibits the reaction [Streptozocin results in increased positive regulation of DNA catabolic process], in Heart (PMID 21416479)
- Enalapril inhibits the reaction [Streptozocin results in increased positive regulation of DNA catabolic process], in Liver (PMID 21416479)
- Enalapril inhibits the reaction [Streptozocin results in increased positive regulation of DNA catabolic process], in Kidney (PMID 21416479)
- Enalapril inhibits the reaction [[Streptozocin results in increased positive regulation of DNA catabolic process] which results in increased oxidation of Purines], in Heart (PMID 21416479)
- Enalapril inhibits the reaction [[Streptozocin results in increased positive regulation of DNA catabolic process] which results in increased oxidation of Purines], in Liver (PMID 21416479)
- Enalapril inhibits the reaction [[Streptozocin results in increased positive regulation of DNA catabolic process] which results in increased oxidation of Purines], in Kidney (PMID 21416479)
- Enalapril inhibits the reaction [[Streptozocin results in increased positive regulation of DNA catabolic process] which results in increased oxidation of Pyrimidines], in Heart (PMID 21416479)
- Enalapril inhibits the reaction [[Streptozocin results in increased positive regulation of DNA catabolic process] which results in increased oxidation of Pyrimidines], in Liver (PMID 21416479)
- Enalapril inhibits the reaction [[Streptozocin results in increased positive regulation of DNA catabolic process] which results in increased oxidation of Pyrimidines], in Kidney (PMID 21416479)
- Enalapril inhibits the reaction [Isoproterenol results in increased positive regulation of heart rate], in Heart (PMID 30623541)
- Enalapril inhibits the reaction [Isoproterenol results in increased positive regulation of inflammatory response], in Heart (PMID 30623541)
- Enalapril inhibits the reaction [Isoproterenol results in increased positive regulation of JNK cascade], in Heart (PMID 30623541)
- Enalapril inhibits the reaction [Isoproterenol results in increased positive regulation of necrotic cell death], in Myocytes, Cardiac (PMID 30623541)
- Enalapril inhibits the reaction [[Isoproterenol results in increased positive regulation of response to wounding] which results in increased positive regulation of protein secretion], in Heart (PMID 30623541)
- Enalapril inhibits the reaction [Isoproterenol results in increased positive regulation of response to wounding], in Heart (PMID 30623541)
- Enalapril inhibits the reaction [lead acetate results in increased positive regulation of systemic arterial blood pressure], in Cardiovascular System (PMID 21494558)
- Enalapril inhibits the reaction [Nitrendipine results in increased positive regulation of urine volume], in Urine (PMID 8282322)
- Enalapril affects regulation of blood pressure, in Kidney (PMID 2993362)
- Enalapril affects regulation of blood pressure, in Cardiovascular System (PMID 19225048)
- [Enalapril co-treated with Nitrendipine] results in decreased regulation of blood pressure, in Blood Vessels (PMID 8282322)
- Enalapril inhibits the reaction [Phenylephrine results in increased regulation of blood pressure], in Blood Vessels (PMID 2899445)
- Enalapril inhibits the reaction [Streptozocin results in increased regulation of blood pressure], in Cardiovascular System (PMID 11711510)
- Enalapril inhibits the reaction [Xylazine results in increased regulation of blood pressure], in Blood Vessels (PMID 2899445)
- Enalapril promotes the reaction [Fenoldopam results in decreased regulation of blood pressure], in Carotid Arteries (PMID 2453748)
- Enalapril results in decreased regulation of blood pressure, in Cardiovascular System (PMID 10413075, 10968199, 1297107)
- Enalapril results in decreased regulation of blood pressure, in Blood Vessels (PMID 2899445, 9039125)
- Enalapril results in decreased regulation of blood pressure, in Aorta, Myocytes, Smooth Muscle (PMID 14744816)
- Enalapril results in decreased regulation of heart rate, in Cardiovascular System (PMID 7568335)
- Enalapril results in increased regulation of heart rate, in Heart (PMID 9421286)
- Enalapril results in decreased regulation of organ growth, in Heart (PMID 12193663)
- Enalapril results in decreased regulation of organ growth, in Heart Ventricles (PMID 9336375)
- Enalapril inhibits the reaction [Streptozocin results in increased response to oxidative stress], in Heart (PMID 11711510)
- Enalapril inhibits the reaction [Streptozocin results in increased response to oxidative stress], in Kidney (PMID 11711510)
- Enalapril results in decreased response to oxidative stress, in Kidney (PMID 21377515)
- Enalapril inhibits the reaction [Capsaicin results in increased vasoconstriction], in Intra-Abdominal Fat, Blood Vessels (PMID 17939045)
- Enalapril inhibits the reaction [Norepinephrine results in increased vasoconstriction], in Kidney (PMID 6175573)
- Enalapril inhibits the reaction [Phenylephrine results in increased vasoconstriction], in Testis (PMID 2899445)
- Enalapril inhibits the reaction [Phenylephrine results in increased vasoconstriction], in Adipose Tissue (PMID 2899445)
- Enalapril inhibits the reaction [Phenylephrine results in increased vasoconstriction], in Muscles (PMID 2899445)
- Enalapril inhibits the reaction [Phenylephrine results in increased vasoconstriction], in Spleen (PMID 2899445)
- Enalapril inhibits the reaction [Phenylephrine results in increased vasoconstriction], in Gastrointestinal Tract (PMID 2899445)
- Enalapril inhibits the reaction [Xylazine results in increased vasoconstriction], in Kidney (PMID 2899445)
- Enalapril inhibits the reaction [Xylazine results in increased vasoconstriction], in Testis (PMID 2899445)
- Enalapril inhibits the reaction [Xylazine results in increased vasoconstriction], in Adipose Tissue (PMID 2899445)
- Enalapril inhibits the reaction [Xylazine results in increased vasoconstriction], in Gastrointestinal Tract (PMID 2899445)
- Enalapril results in increased vasoconstriction, in Lung (PMID 2899445)
- Enalapril results in increased vasoconstriction, in Testis (PMID 2899445)
- Enalapril results in increased vasoconstriction, in Liver (PMID 2899445)
- Enalapril affects the reaction [Acetylcholine results in increased vasodilation], in Blood Vessels, Mesenteric Arteries, Arterioles (PMID 17161436)
- Enalapril affects the reaction [Bradykinin results in increased vasodilation], in Blood Vessels, Mesenteric Arteries, Arterioles (PMID 17161436)
- Enalapril results in increased vasodilation, in Kidney, Blood Vessels (PMID 2899445)
- Enalapril results in increased vasodilation, in Epididymis, Adipose Tissue (PMID 2899445)
- Enalapril results in increased vasodilation, in Mesentery (PMID 2899445)
- Enalapril results in increased vasodilation, in Pancreas (PMID 2899445)
